MNXR195714: Cyclohexane-1,3-dione acylhydrolase (decyclizing)

Reaction: Dihydroresorcinol + H2O = 5-oxohexanoate
Mass and charge balanced.
Compounds:
- Dihydroresorcinol (MNXM1368814; seedM:cpd00784), C6H7O2, charge -1, SMILES O=C1C=C([O-])CCC1
- H2O (WATER; mnx:WATER), H2O, charge 0, SMILES [H]O[H]
- 5-oxohexanoate (MNXM4400; chebi:12154), C6H9O3, charge -1, SMILES CC(=O)CCCC(=O)[O-]
EC numbers: 3.7.1.10 (cyclohexane-1,3-dione hydrolase)

The same reaction in each source database:
- ModelSEED rxn02298 (Cyclohexane-1,3-dione acylhydrolase (decyclizing); 1,3-cyclohexanedione hydrolase; R03211; cyclohexane-1,3-dione acylhydrolase (decyclizing); cyclohexane-1,3-dione hydrolase): H2O + Dihydroresorcinol = H+ + 5-Oxohexanoate
